compound 8 [PMID: 17480064]
Type: synthetic organic

Targets:
1. MAPK activated protein kinase 2 [MAPKAPK2] (inhibitor, inhibition; pIC50 6.8; human; PMID 17480064)
2. ribosomal protein S6 kinase A4 [RPS6KA4] (inhibitor, inhibition; pIC50 5.5; human; PMID 17480064)